MTFR2 (Homo sapiens): relations recorded in Comparative Toxicogenomics Database
Pathway Commons computed the links between genes from records about chemicals. Many just mean that two genes share a chemical or a treatment in the cited papers.

MTFR2 has its state changed by AQP7 [PMID 11972053, 32406909]; AQP9 [PMID 11972053, 19341753, 32406909]; AS3MT [PMID 28537708, 32406909]; CTSL [PMID 23968587, 32406909]; GSTO1 [PMID 16930657, 32406909]; PNP [PMID 12928150, 19248796, 32406909]; SLCO1B1 [PMID 16479312, 32406909].
MTFR2 is affected by (-)-demecolcine [PMID 23649840]; 2,3,7,8-tetrachlorodibenzodioxine [PMID 27913140]; CGP 52608 [PMID 28238834]; Dasatinib [PMID 20579391]; FR900359 [PMID 37730182]; Resveratrol [PMID 19167446]; Vincristine [PMID 23649840]; acrylamide [PMID 32763439]; aflatoxin B1 [PMID 22100608]; all-trans-retinoic acid [PMID 33167477]; aristolochic acid A [PMID 33212167]; arsenite(3-) [PMID 32406909]; azathioprine [PMID 22623647]; benzo[a]pyrene [PMID 32234424]; benzo[a]pyrene diol epoxide I [PMID 19150397, 20382639]; bisphenol A [PMID 29275510]; caffeine [PMID 35688186]; calcitriol [PMID 21592394]; copper(II) sulfate [PMID 19549813]; coumestrol [PMID 19167446]; cyclosporin A [PMID 20106945, 21632981, 25562108]; dicrotophos [PMID 28302478]; dioxygen [PMID 26516004]; isobutanol [PMID 29432896]; lucanthone [PMID 21148553].
MTFR2 is affected by nickel atom [PMID 25583101]; ozone [PMID 35430440]; paracetamol [PMID 22230336]; perfluorononanoic acid [PMID 32588087]; quercetin [PMID 21632981]; rotenone [PMID 29955902]; sodium arsenite [PMID 29301061]; temozolomide [PMID 31758290]; teriflunomide [PMID 29427785]; testosterone [PMID 21592394]; urethane [PMID 28818685]; valproic acid [PMID 23179753, 29154799]; vorinostat [PMID 27188386].
MTFR2 is in a complex with G3BP1; RORA.